Reaction: 2 methylbutanoyl p (MNXM1091713) + ADP (MNXM40333) = 2 methyl butanoic acid (MNXM1091714) + ATP (MNXM3)
Not balanced or not checked.
Compounds:
- 2 methylbutanoyl p (MNXM1091713; biggM:2mb_p)
- ADP (MNXM40333; chebi:456216), C10H12N5O10P2, charge -3, SMILES NC1=NC=NC2=C1N=CN2[C@@H]1O[C@H](COP(=O)([O-])OP(=O)([O-])[O-])[C@@H](O)[C@H]1O
- 2 methyl butanoic acid (MNXM1091714; biggM:2mba)
- ATP (MNXM3; chebi:30616), C10H12N5O13P3, charge -4, SMILES NC1=NC=NC2=C1N=CN2[C@@H]1O[C@H](COP(=O)([O-])OP(=O)([O-])OP(=O)([O-])[O-])[C@@H](O)[C@H]1O

The same reaction in each source database:
- BiGG: ATP C10H12N5O13P3 + 2 methyl butanoic acid = ADP C10H12N5O10P2 + 2 methylbutanoyl p

Names: 2 methylbutanoyl p acyl kinase

Source identifiers: BiGG ACKILE
MetaNetX MNXR154205
